Organism: Streptococcus agalactiae serotype Ia (strain ATCC 27591 / A909 / CDC SS700)

Member: Formate--tetrahydrofolate ligase, gene fhs (SAK_1144), UniProt Q3K138, EC 6.3.4.3
  (6S)-5,6,7,8-tetrahydrofolate + formate + ATP = (6R)-10-formyltetrahydrofolate + ADP + phosphate [RHEA:20221]
  Evidence for the pathway: by sequence model
Member: Bifunctional protein FolD, gene folD (SAK_0595), UniProt Q3K2M6, EC 1.5.1.5, 3.5.4.9
  (6R)-5,10-methylene-5,6,7,8-tetrahydrofolate + NADP(+) = (6R)-5,10-methenyltetrahydrofolate + NADPH [RHEA:22812]
  (6R)-5,10-methenyltetrahydrofolate + H2O = (6R)-10-formyltetrahydrofolate + H(+) [RHEA:23700]
  Function: Catalyzes the oxidation of 5,10-methylenetetrahydrofolate to 5,10-methenyltetrahydrofolate and then the hydrolysis of 5,10-methenyltetrahydrofolate to 10-formyltetrahydrofolate.
  Evidence for the pathway: by sequence model
Member: Serine hydroxymethyltransferase, gene glyA (SAK_1160), UniProt Q3K122, EC 2.1.2.1
  (6R)-5,10-methylene-5,6,7,8-tetrahydrofolate + glycine + H2O = (6S)-5,6,7,8-tetrahydrofolate + L-serine [RHEA:15481]
  Cofactors: pyridoxal 5'-phosphate
  Location: Cytoplasm
  Evidence for the pathway: by sequence model

Pathway: tetrahydrofolate interconversion (one-carbon metabolism) in Streptococcus agalactiae serotype Ia (strain ATCC 27591 / A909 / CDC SS700).
